# dihydrobunolol dehydrogenase
EC 1.1.1.160
Class: Oxidoreductases > Acting on the CH-OH group of donors > With NAD+ or NADP+ as acceptor
Systematic name: (+/-)-5-[(tert-butylamino)-2'-hydroxypropoxy]-1,2,3,4-tetrahydro-1-naphthol:NADP+ oxidoreductase
Also called: bunolol reductase

## Reaction
  (+/-)-5-[(tert-butylamino)-2'-hydroxypropoxy]-1,2,3,4-tetrahydro-1-naphthol + NADP+ = (+/-)-5-[(tert-butylamino)-2'-hydroxypropoxy]-3,4-dihydro-1(2H)-naphthalenone + NADPH + H+

## Reactions in KEGG
  (+/-)-5-[(tert-Butylamino)-2'-hydroxypropoxy]-1,2,3,4-tetrahydro-1-naphthol + NADP+ <=> (+/-)-5-[(tert-Butylamino)-2'-hydroxypropoxy]-3,4-dihydro-1(2H)-naphthalenone + NADPH + H+ (R04623)

## Substrates
  (+/-)-5-[(tert-butylamino)-2'-hydroxypropoxy]-1,2,3,4-tetrahydro-1-naphthol; NADP+

## Products
  (+/-)-5-[(tert-butylamino)-2'-hydroxypropoxy]-3,4-dihydro-1(2H)-naphthalenone; NADPH; H+

## Comment
  Also acts, more slowly, with NAD+.

## History
  EC 1.1.1.160 created 1976

## References
  Leinweber FJ et al. Bunolol metabolism by cell-free preparations of human liver: biosynthesis of dihydrobunolol. Xenobiotica 2:191-202 (1972) PMID:4560367
